# meiosis-specific APC/C activator protein AMA1
KEGG ortholog K12782
Symbol: AMA1

Pathways:
  Meiosis - yeast (map04113)

Functional classification:
  KEGG Orthology (KO) > Brite Hierarchies > Protein families: genetic information processing > Ubiquitin system
  Ubiquitin system > Ubiquitin ligases (E3) > Multi subunit Ring-finger type E3 > APC/C > Target recognizing subunit

Genes in model organisms:
  Saccharomyces cerevisiae (budding yeast): AMA1

References:
  Pesin JA and Orr-Weaver TL. Regulation of APC/C activators in mitosis and meiosis. Annu Rev Cell Dev Biol 24:475-99 (2008) doi:10.1146/annurev.cellbio.041408.115949
  Diamond AE et al. The anaphase promoting complex targeting subunit Ama1 links meiotic exit to cytokinesis during sporulation in Saccharomyces cerevisiae. Mol Biol Cell 20:134-45 (2009) doi:10.1091/mbc.E08-06-0615
